2 1-hexadecanoyl-sn-glycero-3-phosphocholine = 1,2-dihexadecanoyl-sn-glycero-3-phosphocholine + sn-glycerol 3-phosphocholine
Rhea reaction RHEA:40879

Left side:
- 2 x 1-hexadecanoyl-sn-glycero-3-phosphocholine: CHEBI:72998; formula C24H50NO7P, charge 0; SMILES CCCCCCCCCCCCCCCC(=O)OC[C@@H](O)COP(=O)([O-])OCC[N+](C)(C)C
Right side:
- 1,2-dihexadecanoyl-sn-glycero-3-phosphocholine: CHEBI:72999; formula C40H80NO8P, charge 0; SMILES CCCCCCCCCCCCCCCC(=O)OC[C@H](COP(=O)([O-])OCC[N+](C)(C)C)OC(=O)CCCCCCCCCCCCCCC
- sn-glycerol 3-phosphocholine [choline alfoscerate]: CHEBI:16870; formula C8H20NO6P, charge 0; SMILES C[N+](C)(C)CCOP(=O)([O-])OC[C@H](O)CO
Reaction SMILES (left to right): CCCCCCCCCCCCCCCC(=O)OC[C@@H](O)COP(=O)([O-])OCC[N+](C)(C)C.CCCCCCCCCCCCCCCC(=O)OC[C@@H](O)COP(=O)([O-])OCC[N+](C)(C)C>>CCCCCCCCCCCCCCCC(=O)OC[C@H](COP(=O)([O-])OCC[N+](C)(C)C)OC(=O)CCCCCCCCCCCCCCC.C[N+](C)(C)CCOP(=O)([O-])OC[C@H](O)CO
Status: approved, chemically balanced.
Specific form of: 2 a 1-acyl-sn-glycero-3-phosphocholine = sn-glycerol 3-phosphocholine + a 1,2-diacyl-sn-glycero-3-phosphocholine (RHEA:32991)

Enzymes curated in Swiss-Prot (6 proteins, 4 organisms):
- Homo sapiens (Human): ASPG, 60 kDa lysophospholipase (Q86U10; physiological direction left-to-right; by similarity); PLA2G4C, Cytosolic phospholipase A2 gamma (Q9UP65; physiological direction left-to-right; experimental; PMID:15944408, PMID:19501189)
- Rattus norvegicus (Rat): Aspg, 60 kDa lysophospholipase (O88202; physiological direction left-to-right; experimental; PMID:10320809, PMID:8119970)
- Saccharomyces cerevisiae (strain ATCC 204508 / S288c) (Baker's yeast): PLB1, Lysophospholipase 1 (P39105; physiological direction left-to-right; experimental; PMID:8051052)
- Mus musculus (Mouse): Aspg, 60 kDa lysophospholipase (A0JNU3; physiological direction left-to-right; by similarity); Pla2g4c, Cytosolic phospholipase A2 gamma (Q64GA5; physiological direction left-to-right; by similarity)

Literature: PMID:10231538, PMID:8119970, PMID:10320809, PMID:19501189
